Organism: Mus musculus
Source: PhosphoSitePlus regulatory sites

Modified sites with a known effect (3):
- S791 phosphorylation: RFLVHRYsVLQQHAE | function: protein degradation | PMID 24986865
- K812 ubiquitylation: LDSTSHAkSGYHDDS | function: protein degradation | PMID 24986865
- S819 phosphorylation: KSGYHDDsDEDLLE_ | function: protein stabilization; intracellular localization | note: plasma membrane localization | PMID 28844948

Protein: Sort1 (sortilin 1)
Protein type: Membrane protein, integral; Receptor, misc.
UniProt: Q6PHU5
